MNXR196880: reaction in the MetaNetX namespace

Reaction: NADH + Flaviolin + H(+) + O2 = 2,5,7,8-tetrahydroxynaphthalene-1,4-dione + NAD(+) + H2O
Mass and charge balanced.
Compounds:
- NADH (MNXM10; chebi:57945), C21H27N7O14P2, charge -2, SMILES NC(=O)C1=CN([C@@H]2O[C@H](COP(=O)([O-])OP(=O)([O-])OC[C@H]3O[C@@H](N4C=NC5=C4N=CN=C5N)[C@H](O)[C@@H]3O)[C@@H](O)[C@H]2O)C=CC1
- Flaviolin (MNXM1372541; seedM:cpd17995), C10H5O5, charge -1, SMILES O=C1[CH-]C(=O)C2=C(O)C=C(O)C=C2C1=O
- H(+) (MNXM1; mnx:PROTON), H, charge 1, SMILES [H+]
- O2 (MNXM735438; chebi:15379), O2, charge 0, SMILES O=O
- 2,5,7,8-tetrahydroxynaphthalene-1,4-dione (MNXM1368287; seedM:cpd31628), C10H5O6, charge -1, SMILES O=C1[CH-]C(=O)C2=C(O)C=C(O)C(O)=C2C1=O
- NAD(+) (MNXM8; chebi:57540), C21H26N7O14P2, charge -1, SMILES NC(=O)C1=CC=C[N+]([C@@H]2O[C@H](COP(=O)([O-])OP(=O)([O-])OC[C@H]3O[C@@H](N4C=NC5=C4N=CN=C5N)[C@H](O)[C@@H]3O)[C@@H](O)[C@H]2O)=C1
- H2O (WATER; mnx:WATER), H2O, charge 0, SMILES [H]O[H]

The same reaction in each source database:
- ModelSEED rxn44328: NADH + O2 + H+ + Flaviolin = H2O + NAD + 2,5,7,8-tetrahydroxynaphthalene-1,4-dione
